Reaction: melibiose + H2O = beta-D-glucose + alpha-D-galactose
Mass and charge balanced.
Compounds:
- melibiose (MNXM1103965; chebi:28053), C12H22O11, charge 0, SMILES OC[C@H]1O[C@H](OC[C@H]2OC(O)[C@H](O)[C@@H](O)[C@@H]2O)[C@H](O)[C@@H](O)[C@H]1O
- H2O (WATER; mnx:WATER), H2O, charge 0, SMILES [H]O[H]
- beta-D-glucose (MNXM1364060; chebi:15903), C6H12O6, charge 0, SMILES OC[C@H]1O[C@@H](O)[C@H](O)[C@@H](O)[C@@H]1O
- alpha-D-galactose (MNXM1364486; chebi:28061), C6H12O6, charge 0, SMILES OC[C@H]1O[C@H](O)[C@H](O)[C@@H](O)[C@H]1O

The same reaction in each source database:
- ModelSEED: H2O + Melibiose = beta-D-Glucose + alpha-D-Galactose

Names: alpha-D-galactosidase; ALPHAGALACTOSID-RXN.c; alpha-D-galactoside galactohydrolase; alpha-galactosidase; alpha-galactosidase A; alpha-galactoside galactohydrolase; melibiase
EC numbers: 3.2.1.22 (alpha-galactosidase)
Source identifiers: ModelSEED rxn15138
MetaNetX MNXR198156
